MNXR115344: beta-galactofuranosidase

Reaction: D-galactose + a non galactosylated galactose acceptor = a beta-D-galactofuranoside + H2O
Not balanced or not checked.
Compounds:
- D-galactose (MNXM1108176; chebi:4139), C6H12O6, charge 0, SMILES OC[C@H]1OC(O)[C@H](O)[C@@H](O)[C@H]1O
- a non galactosylated galactose acceptor (MNXM96280; metacycM:Non-Galactosylated-Galactose-Acceptors), H4O*, charge 0, SMILES [H]O[*]([H])([H])[H]
- a beta-D-galactofuranoside (MNXM97713; metacycM:Beta-Galactofuranosides), C6H11O6*, charge 0, SMILES [*]O[C@@H]1OC([C@H](O)CO)[C@H](O)[C@H]1O
- H2O (WATER; mnx:WATER), H2O, charge 0, SMILES [H]O[H]
EC numbers: 3.2.1.146 (beta-galactofuranosidase)

The same reaction in each source database:
- MetaCyc 3.2.1.146-RXN: a beta-D-galactofuranoside + H2O => D-galactopyranose + a non galactosylated galactose acceptor
- ModelSEED rxn41157: H2O + Beta-Galactofuranosides = Galactose + Non-Galactosylated-Galactose-Acceptors
